Pathway: CTP biosynthesis via salvage pathway
Organism: Staphylococcus aureus (strain COL)

Class: Pyrimidine metabolism

Sub-pathway: CTP from cytidine
Step 1 of 3: Uridine kinase, gene udk (SACOL1666), UniProt Q5HFF1, EC 2.7.1.48
  uridine + ATP = UMP + ADP + H(+) [RHEA:16825]
  cytidine + ATP = CMP + ADP + H(+) [RHEA:24674]
  Location: Cytoplasm
  Evidence for the pathway: by sequence model
